Cadmium Induces DNA Synthesis and Proliferation in Macrophages (SMP0063805, PW064798)

Organism: Homo sapiens
Category: Protein Pathway / Immunological; Disease; Gene Regulatory; Cellular Response

Steps
1. phosphatidylinositol 4,5-bisphosphate => inositol 1,4,5-trisphosphate + Diacylglycerol; in Cytoplasm

Regulation
Protein kinase C complex activates (+) Protein kinase C complex
NFKBIA, NFKB1, RELA complex (NFKB1, NFKBIA, RELA) activates (+) NF-kappa-B inhibitor alpha (NFKBIA)
Protein kinase C complex (PRKCB, PRKCA) activates (+) NFKBIA, NFKB1, RELA complex (NFKB1, NFKBIA, RELA)
Protein kinase C complex (PRKCB, PRKCA) activates (+) Nuclear factor NF-kappa-B p105 subunit (NFKB1) with GDP and P
NFKBIA, NFKB1, RELA complex (NFKB1, NFKBIA, RELA) activates (+) NFKB1,RELA complex (NFKB1, RELA)
Nuclear factor NF-kappa-B p105 subunit (NFKB1) with GDP and P activates (+) GTPase HRas (HRAS) with GTP
GTPase HRas (HRAS) with GTP activates (+) RAF proto-oncogene serine/threonine-protein kinase (RAF1)s
Dual specificity mitogen-activated protein kinase kinase 1 (MAP2K1) activates (+) Mitogen-activated protein kinase (MAPK3, MAPK1)
RAF proto-oncogene serine/threonine-protein kinase (RAF1)s activates (+) Dual specificity mitogen-activated protein kinase kinase 1 (MAP2K1)
Voltage-dependent L-type calcium channel (CACNA1D, CACNA1F, CACNA1S, CACNA1C) activates (+) Cadmium
Calcium activates Nuclear factor NF-kappa-B p105 subunit with GDP and P
Inositol 1,4,5-trisphosphate receptor type 1 (ITPR1) activates (+) Calcium
Cadmium activates (+) Voltage-dependent L-type calcium channel (CACNA1C, CACNA1F, CACNA1D, CACNA1S)
1-phosphatidylinositol 4,5-bisphosphate phosphodiesterase beta1 activates (+) phosphatidylinositol 4,5-bisphosphate
Diacylglycerol activates (+) Inositol 1,4,5-trisphosphate receptor type 1 (ITPR1)

Proteins
Protein kinase C beta type (PRKCB, P05771); Inositol 1,4,5-trisphosphate receptor type 1 (ITPR1, Q14643); Voltage-dependent L-type calcium channel subunit alpha-1D (CACNA1D, Q01668); Voltage-dependent L-type calcium channel subunit alpha-1C (CACNA1C, Q13936); Protein kinase C alpha type (PRKCA, P17252); NF-kappa-B inhibitor alpha (NFKBIA, P25963); Voltage-dependent L-type calcium channel subunit alpha-1F (CACNA1F, O60840); Dual specificity mitogen-activated protein kinase kinase 1 (MAP2K1, Q02750); Mitogen-activated protein kinase 3 (MAPK3, P27361); 1-phosphatidylinositol 4,5-bisphosphate phosphodiesterase beta-1 (PLCB1, Q9NQ66); Voltage-dependent L-type calcium channel subunit alpha-1S (CACNA1S, Q13698); Mitogen-activated protein kinase 1 (MAPK1, P28482); RAF proto-oncogene serine/threonine-protein kinase (RAF1, P04049); Transcription factor p65 (RELA, Q04206); Nuclear factor NF-kappa-B p105 subunit (NFKB1, P19838); GTPase HRas (HRAS, P01112)

Metabolites
Cadmium; Calcium; Diacylglycerol; inositol 1,4,5-trisphosphate; phosphatidylinositol 4,5-bisphosphate

Description
Cadmium (Cd(2+)) exposure increases the risk of cancer in humans and animals. Humans may come into contact with cadmium when smoking and ingesting contaminated food. This will increase the risk of lung cancer and prostate cancer. In the millimolar range, cadmium will inhibit cell growth. Cadmium induces DNA synthesis and proliferation and affects signal transduction and mobilization in macrophages. At micromolar concentrations, cadmium significantly increased cell division as judged by thymidine uptake and cell counts. Activating this pathway will increase the availability of the transcription factor NF(kappa)B and will activate the early genes c-fos and c-myc.

References
PMID 11858940, PMID 2336401, PMID 19054851, PMID 16625196, PMID 3755548, PMID 3666134, PMID 10493829, PMID 2203531, PMID 2234062, PMID 1992489, PMID 2006423, PMID 8281153, PMID 7907305, PMID 1829648, PMID 10637284